Gene list: WILSON_NMF_CLUSTER_15
Species: Arabidopsis thaliana
Database: PlantGSEA
Description: Development and light treatment induced. Clusters defined by non-negative matrix factorization by Wilson et al (to be published)
Collection: other

Genes (39):
- CYP78A8 (cytochrome P450, family 78, subfamily A, polypeptide 8)
- AT5G08240 (uncharacterized protein)
- AT3G48450 (RPM1-interacting protein 4 (RIN4) family protein)
- AT4G30170 (Peroxidase family protein)
- AT4G15120 (VQ motif-containing protein)
- AT3G16670 (Pollen Ole e 1 allergen and extensin family protein)
- AT4G39675 (uncharacterized protein)
- MAP18 (microtubule-associated protein 18)
- AT5G44380 (FAD-binding Berberine family protein)
- SUFE2 (sulfur E2)
- PPC3 (phosphoenolpyruvate carboxylase 3)
- PDF2.5 (Scorpion toxin-like knottin superfamily protein)
- AT1G18980 (RmlC-like cupins superfamily protein)
- AT3G49960 (Peroxidase superfamily protein)
- BGLU22 (Glycosyl hydrolase superfamily protein)
- AT4G22490 (Bifunctional inhibitor/lipid-transfer protein/seed storage 2S albumin superfamily protein)
- AT1G66100 (Plant thionin)
- AT1G26250 (Proline-rich extensin-like family protein)
- AT4G20390 (Uncharacterized protein family (UPF0497))
- AGP22 (arabinogalactan protein 22)
- PUB23 (plant U-box 23)
- AT5G65530 (Protein kinase superfamily protein)
- AT1G54740 (FANTASTIC four-like protein (DUF3049))
- SPP1 (sucrose-phosphatase 1)
- PUB22 (plant U-box 22)
- HHP2 (heptahelical transmembrane protein2)
- AT4G33720 (CAP (Cysteine-rich secretory proteins, Antigen 5, and Pathogenesis-related 1 protein) superfamily protein)
- CDEF1 (GDSL-like Lipase/Acylhydrolase superfamily protein)
- CIPK20 (CBL-interacting protein kinase 20)
- MLP329 (MLP-like protein 329)
- AT1G05250 (Peroxidase superfamily protein)
- TPS-CIN (terpene synthase-like sequence-1,8-cineole)
- AT5G44920 (Toll-Interleukin-Resistance (TIR) domain family protein)
- AT1G30750 (TPRXL)
- AT3G58550 (Bifunctional inhibitor/lipid-transfer protein/seed storage 2S albumin superfamily protein)
- MMP (matrix metalloproteinase)
- AT4G26470 (Calcium-binding EF-hand family protein)
- FLS5 (flavonol synthase 5)
- AT3G54040 (PAR1 protein)
